ModelSEED biochemistry: compounds

1,3,4,5-Tetracaffeoylquinic acid (cpd07386): formula C43H35O18, charge -1, mass 839.0; SMILES O=C(/C=C/c1ccc(O)c(O)c1)O[C@@H]1C[C@](OC(=O)/C=C/c2ccc(O)c(O)c2)(C(=O)[O-])C[C@@H](OC(=O)/C=C/c2ccc(O)c(O)c2)[C@H]1OC(=O)/C=C/c1ccc(O)c(O)c1; InChIKey VTHDRBWIVRFQKI-ATQMDXCCSA-M; KEGG C10500
Verbascoside (cpd07387): formula C29H36O15, charge 0, mass 624.0; SMILES C[C@@H]1O[C@@H](O[C@@H]2[C@@H](O)[C@H](OCCc3ccc(O)c(O)c3)O[C@H](CO)[C@H]2OC(=O)/C=C/c2ccc(O)c(O)c2)[C@H](O)[C@H](O)[C@H]1O; InChIKey FBSKJMQYURKNSU-ZLSOWSIRSA-N; synonyms Acteoside; Campneoside II; Cistanoside F; Decaffeoyl acteoside; Leucosceptoside A; Orobanchoside; Osmanthuside B; acteoside; KEGG C10501, G00270; MetaCyc CPD-21397
Melannin (cpd07390): formula C16H12O5, charge 0, mass 284.0; SMILES COc1cc2oc(=O)cc(-c3ccc(O)cc3)c2cc1O; InChIKey HUGUGFBIYQBLCS-UHFFFAOYSA-N; KEGG C10504
(R)-4-Methoxydalbergione (cpd07391): formula C16H14O3, charge 0, mass 254.0; SMILES C=C[C@@H](C1=CC(=O)C(OC)=CC1=O)c1ccccc1; InChIKey RGSUZUQISVAJJF-GFCCVEGCSA-N; KEGG C10505
Millettone (cpd07392): formula C22H18O6, charge 0, mass 378.0; SMILES CC1(C)C=Cc2c(ccc3c2O[C@@H]2COc4cc5c(cc4[C@@H]2C3=O)OCO5)O1; InChIKey TXNSUHKZCOMFPN-MOPGFXCFSA-N; KEGG C10506
Mucronulatol (cpd07393): formula C17H18O5, charge 0, mass 302.0; SMILES COc1ccc([C@H]2COc3cc(O)ccc3C2)c(OC)c1O; InChIKey NUNFZNIXYWTZMW-LLVKDONJSA-N; KEGG C10507
(-)-Nissolin (cpd07394): formula C16H14O5, charge 0, mass 286.0; SMILES COc1c(O)ccc2c1O[C@H]1c3ccc(O)cc3OC[C@@H]21; InChIKey FPRVFTCYJRERLF-FZMZJTMJSA-N; KEGG C10508
Orobol (cpd07396): formula C15H9O6, charge -1, mass 286.0; SMILES O=c1c(-c2ccc(O)c(O)c2)coc2cc([O-])cc(O)c12; InChIKey IOYHCQBYQJQBSK-UHFFFAOYSA-M; KEGG C10510
Osajin (cpd07397): formula C25H23O5, charge -1, mass 404.0; SMILES CC(C)=CCc1c2c(c3occ(-c4ccc(O)cc4)c(=O)c3c1[O-])C=CC(C)(C)O2; InChIKey DCTLJGWMHPGCOS-UHFFFAOYSA-M; KEGG C10511
Pachyrrhizone (cpd07398): formula C20H14O7, charge 0, mass 366.0; SMILES COc1c2c(cc3ccoc13)C(=O)[C@H]1c3cc4c(cc3OC[C@H]1O2)OCO4; InChIKey RZZBXVGBWLOHHV-CVEARBPZSA-N; KEGG C10512
Paniculatin (cpd07399): formula C27H28O15, charge -2, mass 593.0; SMILES O=c1c(-c2ccc(O)cc2)coc2c([C@@H]3O[C@H](CO)[C@@H](O)[C@H](O)[C@H]3O)c([O-])c([C@@H]3O[C@H](CO)[C@@H](O)[C@H](O)[C@H]3O)c([O-])c12; InChIKey ISNRVVKKHPECQN-BOLWDHOCSA-L; KEGG C10513
(-)-Phaseollinisoflavan (cpd07401): formula C20H20O4, charge 0, mass 324.0; SMILES CC1(C)C=Cc2c(ccc([C@@H]3COc4cc(O)ccc4C3)c2O)O1; InChIKey UUJBHSNXZMGYBT-ZDUSSCGKSA-N; KEGG C10515
Piscerythramine (cpd07404): formula C26H28NO6, charge -1, mass 451.0; SMILES COc1c(N)c(O)c(CC=C(C)C)c(-c2coc3cc([O-])cc(O)c3c2=O)c1CC=C(C)C; InChIKey FZVQFYVMVHEMPU-UHFFFAOYSA-M; KEGG C10518
Pomiferin (cpd07405): formula C25H23O6, charge -1, mass 420.0; SMILES CC(C)=CCc1c2c(c3occ(-c4ccc(O)c(O)c4)c(=O)c3c1[O-])C=CC(C)(C)O2; InChIKey GHCZYXUOYFOXIP-UHFFFAOYSA-M; KEGG C10519
Psoralidin (cpd07409): formula C20H15O5, charge -1, mass 336.0; SMILES CC(C)=CCc1cc2c(cc1[O-])oc(=O)c1c3ccc(O)cc3oc21; InChIKey YABIJLLNNFURIJ-UHFFFAOYSA-M; KEGG C10523
Puerarin (cpd07410): formula C21H19O9, charge -1, mass 416.0; SMILES O=c1c(-c2ccc(O)cc2)coc2c([C@@H]3O[C@H](CO)[C@@H](O)[C@H](O)[C@H]3O)c([O-])ccc12; InChIKey HKEAFJYKMMKDOR-VPRICQMDSA-M; synonyms (1S)-1,5-anhydro-1-[7-hydroxy-3-(4-hydroxyphenyl)-4-oxo-4H-1-benzopyran-8-yl]-D-glucitol; daidzein 8-C-glucoside; KEGG C10524; MetaCyc CPD-25752; reaction: Puerarin + 3-dehydro-alpha-D-glucose <=> D-Glucose + 3''-dehydropuerarin (rxn58784)
Rotenonone (cpd07411): formula C23H18O7, charge 0, mass 406.0; SMILES C=C(C)[C@H]1Cc2c(ccc3c(=O)c4c(oc23)c(=O)oc2cc(OC)c(OC)cc24)O1; InChIKey CWZIPBGXMLRVIC-OAHLLOKOSA-N; KEGG C10525
(-)-Sativan (cpd07412): formula C17H18O4, charge 0, mass 286.0; SMILES COc1ccc([C@H]2COc3cc(O)ccc3C2)c(OC)c1; InChIKey TUXCLJQCYVCGDW-GFCCVEGCSA-N; synonyms (3R)-3-(2,4-dimethoxyphenyl)chroman-7-ol; KEGG C10526; MetaCyc CPD-9367; reaction: S-Adenosyl-L-methionine + Vestitol <=> S-Adenosyl-homocysteine + H+ + (-)-Sativan (rxn25243)
Sayanedine (cpd07413): formula C17H14O5, charge 0, mass 298.0; SMILES COc1ccc2c(=O)c(-c3ccc(O)c(OC)c3)coc2c1; InChIKey JSDXTLJPMLRQOB-UHFFFAOYSA-N; KEGG C10527
Sojagol (cpd07415): formula C20H16O5, charge 0, mass 336.0; SMILES CC1(C)CCc2c(ccc3c2oc2c4ccc(O)cc4oc(=O)c32)O1; InChIKey GSAVLDZAGYKJSO-UHFFFAOYSA-N; KEGG C10529
Sophoraisoflavanone A (cpd07416): formula C21H22O6, charge 0, mass 370.0; SMILES COc1c(C2COc3cc(O)cc(O)c3C2=O)ccc(O)c1CC=C(C)C; InChIKey AALISTBXLBQUEH-UHFFFAOYSA-N; KEGG C10530
(-)-Sparticarpin (cpd07417): formula C17H16O5, charge 0, mass 300.0; SMILES COc1cc2c(cc1OC)[C@@H]1Oc3cc(O)ccc3[C@@H]1CO2; InChIKey QXSOYBBYHNOUSH-SJCJKPOMSA-N; KEGG C10531
Sumatrol (cpd07418): formula C23H22O7, charge 0, mass 410.0; SMILES C=C(C)[C@H]1Cc2c(cc(O)c3c2O[C@@H]2COc4cc(OC)c(OC)cc4[C@@H]2C3=O)O1; InChIKey ZPEHYKMRUBEPSQ-XMCHAPAWSA-N; synonyms (-)-11-hydroxyrotenone; (-)-sumatrol; (1)benzopyrano(3,4-b)furo(2,3-h)(1)benzopyran-6(6aH)-one, 1,2,12,12a-tetrahydro-5-hydroxy-2-isopropenyl-8,9-dimethoxy-, (-)-; beta-toxicarol; KEGG C10532; MetaCyc CPD-12172
Tectoridin (cpd07419): formula C22H21O11, charge -1, mass 462.0; SMILES COc1c(O[C@@H]2O[C@H](CO)[C@@H](O)[C@H](O)[C@H]2O)cc2occ(-c3ccc(O)cc3)c(=O)c2c1[O-]; InChIKey CNOURESJATUGPN-UDEBZQQRSA-M; synonyms 4',5-dihydro-6-methoxy-7-(O-glucoside)isoflavone; Shekanin; shekanin; KEGG C10533; MetaCyc CPD-21626
Tectorigenin (cpd07420): formula C16H11O6, charge -1, mass 300.0; SMILES COc1c([O-])cc2occ(-c3ccc(O)cc3)c(=O)c2c1O; InChIKey OBBCRPUNCUPUOS-UHFFFAOYSA-M; KEGG C10534
Tephrosin (cpd07421): formula C23H22O7, charge 0, mass 410.0; SMILES COc1cc2c(cc1OC)[C@]1(O)C(=O)c3ccc4c(c3O[C@@H]1CO2)C=CC(C)(C)O4; InChIKey AQBZCCQCDWNNJQ-AUSIDOKSSA-N; synonyms (7aR,13aR)-7a-hydroxy-9,10-dimethoxy-3,3-dimethyl-13,13a-dihydro-3H-chromeno[3,4-b]pyrano[2,3-h]chromen-7(7aH)-one; 3H-[1]benzopyrano[3,4-b]pyrano[2,3-h][1]benzopyran-7(7aH)-one, 13,13a-dihydro-7a-hydroxy-9,10-dimethoxy-3,3-dimethyl-, (7aR,13aR)-; 7a-hydroxy-9,10-dimethoxy-1,1-dimethyl-13,13a-dihydro-1H,7aH-pyrano[2,3-c,6,5-f']dichromen-7-one; deguelinol I; hydroxydeguelin; KEGG C10535; MetaCyc CPD-12165; reaction: Deguelin => Tephrosin (rxn21495)
Texasin (cpd07422): formula C16H11O5, charge -1, mass 283.0; SMILES COc1ccc(-c2coc3cc([O-])c(O)cc3c2=O)cc1; InChIKey GCWOYVFHJDNKIN-UHFFFAOYSA-M; synonyms 6,7-Dihydroxy-3-(4-methoxyphenyl)-4-benzopyrone; KEGG C10536
Toxicarol (cpd07423): formula C23H22O7, charge 0, mass 410.0; SMILES COc1cc2c(cc1OC)[C@@H]1C(=O)c3c(O)cc4c(c3O[C@@H]1CO2)C=CC(C)(C)O4; InChIKey JLTNCZQNGBLBGO-MOPGFXCFSA-N; synonyms alpha-Toxicarol; KEGG C10537
(-)-Variabilin (cpd07425): formula C17H16O5, charge 0, mass 300.0; SMILES COc1ccc2c(c1)OC[C@]1(O)c3ccc(OC)cc3O[C@H]21; InChIKey VVPGAJNPGZZNBM-SJORKVTESA-N; KEGG C10539
Wedelolactone (cpd07427): formula C16H9O7, charge -1, mass 314.0; SMILES COc1cc([O-])c2c(c1)oc(=O)c1c3cc(O)c(O)cc3oc21; InChIKey XQDCKJKKMFWXGB-UHFFFAOYSA-M; KEGG C10541
Wighteone (cpd07428): formula C20H16O5, charge -2, mass 338.0; SMILES CC(C)=CCc1c([O-])cc2occ(-c3ccc(O)cc3)c(=O)c2c1[O-]; InChIKey KIMDVVKVNNSHGZ-UHFFFAOYSA-L; synonyms 6-isopentenylgenistein; 6-prenyl-5,7,4'-trihydroxyisoflavone; KEGG C10542; MetaCyc CPD-6644; reaction: DMAPP + Genistein => PPi + H+ + Wighteone (rxn24249)
Acanthoside D (cpd07429): formula C34H46O18, charge 0, mass 742.0; SMILES COc1cc([C@@H]2OC[C@@H]3[C@H]2CO[C@H]3c2cc(OC)c(O[C@@H]3O[C@H](CO)[C@@H](O)[C@H](O)[C@H]3O)c(OC)c2)cc(OC)c1O[C@@H]1O[C@H](CO)[C@@H](O)[C@H](O)[C@H]1O; InChIKey FFDULTAFAQRACT-NYYYOYJKSA-N; synonyms (-)-Syringaresinol di-beta-D-glucoside; KEGG C10543
1-Acetoxypinoresinol (cpd07430): formula C22H24O8, charge 0, mass 416.0; SMILES COc1cc([C@H]2OC[C@]3(OC(C)=O)[C@@H](c4ccc(O)c(OC)c4)OC[C@H]23)ccc1O; InChIKey NATDFORNCKZPCI-FPHUIIFBSA-N; KEGG C10544
(-)-Arctigenin (cpd07431): formula C21H24O6, charge 0, mass 372.0; SMILES COc1cc(C[C@H]2C(=O)OC[C@@H]2Cc2ccc(OC)c(OC)c2)ccc1O; InChIKey NQWVSMVXKMHKTF-JKSUJKDBSA-N; synonyms Arctigenin; arctigenin; KEGG C10545; MetaCyc CPD-17600; reaction: S-Adenosyl-L-methionine + Matairesinol <=> S-Adenosyl-homocysteine + H+ + (-)-Arctigenin (rxn44005)
Austrobailignan 1 (cpd07432): formula C21H18O7, charge 0, mass 382.0; SMILES COc1cc([C@@H]2c3cc4c(cc3C[C@H]3COC(=O)[C@@H]32)OCO4)cc2c1OCO2; InChIKey GROYKMASYUMFER-RQUSPXKASA-N; KEGG C10546
Burseran (cpd07433): formula C22H26O6, charge 0, mass 386.0; SMILES COc1cc(C[C@@H]2COC[C@H]2Cc2ccc3c(c2)OCO3)cc(OC)c1OC; InChIKey VJMJISPSGHVBBU-IAGOWNOFSA-N; synonyms (+)-Burseran; KEGG C10547
Cleistanthin A (cpd07434): formula C28H28O11, charge 0, mass 540.0; SMILES COc1cc2c(OC3OC[C@@H](OC)[C@H](OC)[C@H]3O)c3c(c(-c4ccc5c(c4)OCO5)c2cc1OC)C(=O)OC3; InChIKey FCOQWUOWHWHTJP-URRSQCJUSA-N; KEGG C10548
Cubebin (cpd07435): formula C20H20O6, charge 0, mass 356.0; SMILES O[C@H]1OC[C@H](Cc2ccc3c(c2)OCO3)[C@H]1Cc1ccc2c(c1)OCO2; InChIKey DIYWRNLYKJKHAM-MDOVXXIYSA-N; KEGG C10549
Dehydrodieugenol (cpd07436): formula C20H22O4, charge 0, mass 326.0; SMILES C=CCc1cc(OC)c(O)c(-c2cc(CC=C)cc(OC)c2O)c1; InChIKey KETPSFSOGFKJJY-UHFFFAOYSA-N; KEGG C10550
5'-Demethoxydeoxypodophyllotoxin (cpd07437): formula C21H20O6, charge 0, mass 368.0; SMILES COc1ccc([C@@H]2c3cc4c(cc3C[C@H]3COC(=O)[C@@H]32)OCO4)cc1OC; InChIKey MKWAWTRNIPHOLB-SVIJTADQSA-N; synonyms (-)-Morelensin; Morelensin; KEGG C10551
4'-Demethylpodophyllotoxin (cpd07439): formula C21H20O8, charge 0, mass 400.0; SMILES COc1cc([C@@H]2c3cc4c(cc3[C@H](O)[C@H]3COC(=O)[C@H]23)OCO4)cc(OC)c1O; InChIKey YVCVYCSAAZQOJI-BTINSWFASA-N; KEGG C10553
Denudatin B (cpd07440): formula C21H24O5, charge 0, mass 356.0; SMILES C=CCC1=C[C@]2(OC)C(=CC1=O)O[C@H](c1ccc(OC)c(OC)c1)[C@H]2C; InChIKey VDYACOATPFOZIO-HBUDHLSFSA-N; KEGG C10554
Deoxygomisin A (cpd07441): formula C23H28O6, charge 0, mass 400.0; SMILES COc1cc2c(c(OC)c1OC)-c1c(cc3c(c1OC)OCO3)C[C@H](C)[C@H](C)C2; InChIKey RTZKSTLPRTWFEV-OLZOCXBDSA-N; synonyms (+)-gamma-Schizandrin; KEGG C10555
Dihydrocubebin (cpd07444): formula C20H22O6, charge 0, mass 358.0; SMILES OC[C@H](Cc1ccc2c(c1)OCO2)[C@H](CO)Cc1ccc2c(c1)OCO2; InChIKey JKCVMTYNARDGET-HOTGVXAUSA-N; KEGG C10558
Eucommin A (cpd07446): formula C27H34O12, charge 0, mass 550.0; SMILES COc1cc([C@H]2OC[C@H]3[C@@H]2CO[C@@H]3c2cc(OC)c(O[C@@H]3O[C@H](CO)[C@@H](O)[C@H](O)[C@H]3O)c(OC)c2)ccc1O; InChIKey GLGVEKKQPFRBAS-UOVCOODASA-N; synonyms Medioresinol 4'-O-beta-D-glucopyranoside; KEGG C10560
(+)-Eudesmin (cpd07447): formula C22H26O6, charge 0, mass 386.0; SMILES COc1ccc([C@H]2OC[C@H]3[C@@H]2CO[C@@H]3c2ccc(OC)c(OC)c2)cc1OC; InChIKey PEUUVVGQIVMSAW-RZTYQLBFSA-N; synonyms Pinoresinol dimethyl ether; KEGG C10561
Eudesobovatol A (cpd07448): formula C33H44O4, charge 0, mass 504.0; SMILES C=CCc1ccc(Oc2cc(CC=C)cc(O[C@]3(C)CCC[C@]4(C)CC[C@@H](C(C)(C)O)C[C@H]43)c2O)cc1; InChIKey JKKWXFYURXPBFN-CLRSYFRZSA-N; KEGG C10562
Fargesone A (cpd07449): formula C21H24O6, charge 0, mass 372.0; SMILES C=CC[C@@H]1C(=O)C=C(OC)[C@@]2(OC)[C@H](C)[C@@H](c3ccc4c(c3)OCO4)O[C@@H]12; InChIKey COELSLLVNMRXHB-KYIFXELVSA-N; KEGG C10563
O-Acetylcypholophine (cpd07450): formula C20H29N2O4, charge 1, mass 361.0; SMILES COc1ccc(CCc2[nH]c(CCCCOC(C)=O)[nH+]c2C)cc1OC; InChIKey KKAYZKDSAIGIJC-UHFFFAOYSA-O; KEGG C10564
Acutumidine (cpd07451): formula C18H23ClNO6, charge 1, mass 383.0; SMILES COC1=CC(=O)[C@@]2([C@@H]1O)[C@@H](Cl)C[C@@]13[NH2+]CC[C@]21CC(=O)C(OC)=C3OC; InChIKey SBALNGLYQFMKPR-NQTWQHAWSA-O; KEGG C10565
Alchorneine (cpd07452): formula C12H20N3O, charge 1, mass 222.0; SMILES C=C(C)[C@@H]1CN2C=CC(C)(C)[NH+]=C2N1OC; InChIKey RCNXAKUMTKVCLL-JTQLQIEISA-O; KEGG C10566
Alchornine (cpd07453): formula C11H17N3O, charge 0, mass 208.0; SMILES C=C(C)C1CN2C(=O)CC(C)(C)N=C2N1; InChIKey OWOGBGTWYNGTCR-UHFFFAOYSA-N; KEGG C10567
Anantine (cpd07454): formula C15H15N3O, charge 0, mass 253.0; SMILES Cn1cnc([C@@H]2CNC(=O)/C2=C/c2ccccc2)c1; InChIKey UKNFHVAQMUDAFF-BWODNOAJSA-N; KEGG C10568
Androcymbine (cpd07455): formula C21H26NO5, charge 1, mass 371.0; SMILES COC1=C[C@@]23CC[NH+](C)[C@@H](CCc4cc(OC)c(O)c(OC)c42)C3=CC1=O; InChIKey ABMMKLCVJJTPJD-LHSJRXKWSA-O; KEGG C10569